# thymine,FMNH2:oxygen oxidoreductase (thymine hydroxylating, ring-opening)
KEGG reaction R09937

Equation:
Thymine + Reduced FMN + Oxygen <=> (Z)-2-Methylureidoacrylate peracid + FMN

Compounds:
Oxygen (C00007, O2)
FMN (C00061, C17H21N4O9P)
Thymine (C00178, C5H6N2O2)
Reduced FMN (C01847, C17H23N4O9P)
(Z)-2-Methylureidoacrylate peracid (C20232, C5H8N2O4)

Substrate-product pairs:
FMN / Reduced FMN (RC00126)
Thymine / (Z)-2-Methylureidoacrylate peracid (RC02733)

Enzymes:
pyrimidine oxygenase (EC 1.14.99.46)

Cross-references:
RHEA: 31602
